Relations of Homo sapiens ZNF540 in Comparative Toxicogenomics Database, through Pathway Commons
This database curates links between chemicals and genes. Its gene-to-gene pairs are inferred by rule, often only because both genes are linked to the same chemical, so the cited papers may not show a direct effect.

ZNF540 has its expression controlled by NOG [PMID 27188386].
ZNF540 is affected by 4,4'-sulfonyldiphenol [PMID 30616060, 31601247]; benzo[a]pyrene [PMID 27901495]; bisphenol F [PMID 31601247]; butanal [PMID 26079696]; cisplatin [PMID 27392435]; diazinon [PMID 22964155]; dorsomorphin [PMID 27188386]; fulvestrant [PMID 31601247]; hydralazine [PMID 17183730]; leflunomide [PMID 28988120]; nickel atom [PMID 24768652, 25583101]; paracetamol [PMID 22230336]; perfluorooctane-1-sulfonic acid [PMID 27153767]; valproic acid [PMID 17183730, 23179753, 26272509, 27188386].